enviPath rule mono-pseudohalo-substituted Benzenoid + mono-carbon-substituted Benzenoid + mono-halo-substituted Benzenoid > 1-pseudohalo-2,3-dihydroxy Benzenoid + 1-substituted-2,3-dihydroxy Benzenoid + 1-halo-2,3-dihydroxy Benzenoid: [#8:1]([H])-[#6:2]([H])1-[#6:3]([H])=[#6:4]([H])-[#6:5]([H])=[#6:6](-[$(F),$(Cl),$(I),$([#6]),$(Br),$([#16]-[#6]),$([#8]-[#6]):7])-[#6:8]([H])-1[#8:9]([H])>>[#8:1]-[#6:2]1-[#6:3]=[#6:4]-[#6:5]=[#6:6](-[$(F),$(Cl),$(I),$([#6]),$(Br),$([#16]-[#6]),$([#8]-[#6]):7])-[#6:8]=1-[#8:9]

[#8:1]([H])-[#6:2]([H])1-[#6:3]([H])=[#6:4]([H])-[#6:5]([H])=[#6:6](-[$(F),$(Cl),$(I),$([#6]),$(Br),$([#16]-[#6]),$([#8]-[#6]):7])-[#6:8]([H])-1[#8:9]([H])
[#8:1]-[#6:2]1-[#6:3]=[#6:4]-[#6:5]=[#6:6](-[$(F),$(Cl),$(I),$([#6]),$(Br),$([#16]-[#6]),$([#8]-[#6]):7])-[#6:8]=1-[#8:9]